Candidate Homo sapiens genes, from OCR of the figure and alias matching: TSC2, TSC1, RHEB, PLD1

Caption: Model for reciprocal regulation of AMPK and PLD. Two scenarios are presented for the regulation of PLD by AMPK and the regulation of AMPK by PLD. A, AMPK is activated by the presence AMP and phosphorylation by LKB1. AMPK then phosphorylates TSC, which stimulates the GAP activity of TSC for Rheb, resulting in the hydrolysis of bound GTP to GDP and inactivation of Rheb. As a consequence, PLD is not activated (), and the PA needed for stabilization of mTORC1 () is not generated, so mTORC1 is inactive. B, Rheb is GTP-bound and promotes the production of PA by PLD and the stabilization of mTORC1. Active mTORC1 then causes suppression of AMPK in a manner that is likely dependent on S6 kinase in that rapamycin has been reported to activate AMPK () at concentrations that suppress S6 kinase (). Other signals promoted by oncogenic stimuli contribute to the activation of this pathway, such as mTORC2-Akt, which suppresses TSC (), and Ras, which leads to PLD activation (). It is also important to note that mTOR is an integrator on nutrient and growth factor signals (), both of which are required for cell cycle progression and proliferation. mTOR requires amino acids (), glucose (), and possibly lipids () for activity.
Paper: Reciprocal Regulation of AMP-activated Protein Kinase and Phospholipase D. Suman Mukhopadhyay, et al. J Biol Chem. 2015 Mar 13;290(11):6986-6993. PMC4358122, F5
Pathway figure: Reciprocal regulation of AMPK and PLD
